Curated chemical-gene interactions, Comparative Toxicogenomics Database
Organism: Homo sapiens

Interactions in context:
- [PX-866 co-treated with the compound] results in decreased phosphorylation of BAD protein (PMID 20473884)

Compound: BBR3610 (MeSH C523470)
